Relations of Homo sapiens VPS37C in Comparative Toxicogenomics Database, through Pathway Commons
Gene-to-gene relations here were derived automatically, often by joining two papers through a shared chemical. They need not mean that one gene acts on the other.

VPS37C is affected by CGP 52608 [PMID 28238834]; N(alpha)-methyl-L-tryptophan [PMID 31054353]; Resveratrol [PMID 23557933]; aflatoxin B1 [PMID 30157460]; all-trans-retinoic acid [PMID 33167477]; benzo[a]pyrene [PMID 27901495]; bisphenol A [PMID 25047013, 25181051, 31601247]; copper(II) sulfate [PMID 19549813]; cyclosporin A [PMID 20106945, 25562108]; doxorubicin [PMID 29803840]; ozone [PMID 35430440]; valproic acid [PMID 17292431, 25979313].
VPS37C is in a complex with RORA.